EC 3.2.1.220: ipecoside beta-D-glucosidase

Other names: 6-O-methyl-deacetylisoipecoside beta-glucosidase; IpeGlu(1)
Class: Hydrolases (EC 3.-.-.-) > Glycosylases (EC 3.2.-.-) > Glycosidases, i.e. enzymes hydrolyzing O- and S-glycosyl compounds (EC 3.2.1.-)
Reaction catalysed:
- ipecoside + H2O = ipecoside aglycone + D-glucose
- deacetylipecoside + H2O = deacetylipecoside aglycone + D-glucose
- 6-O-methyldeacetylipecoside + H2O = 6-O-methyldeacetylipecoside aglycone + D-glucose
Rhea reactions: ipecoside + H2O = ipecoside aglycone + D-glucose (RHEA:78743); deacetylipecoside + H2O = deacetylipecoside aglycone + D-glucose (RHEA:78763); 6-O-methyldeacetylipecoside + H2O = 6-O-methyldeacetylipecoside aglycone + D-glucose (RHEA:78883)
Comments:
- The enzyme, isolated from the roots of the plant Carapichea ipecacuanha, preferentially hydrolyzes glucosidic ipecoside alkaloids except for their lactams, but shows poor or no activity toward other substrates.
- IpeGlu(1) activity is extremely poor toward 7-O-methyl and 6,7-O,O-dimethyl derivatives. However, 6-O-methyl derivatives are hydrolyzed as efficiently as non-methylated substrates.
- IpeGlu(1) accepts both 1alpha(S)-N-deacetylisoipecoside and 1beta(R)-N-deacetylipecoside epimers as substrate, with preference for the 1beta(R)-epimer.
- 6-O-methyl-N-deacetylisoipecoside is an intermediate in the biosynthesis of the medicinal alkaloid emetine.
Pathways recorded on its proteins:
- Alkaloid biosynthesis (1)

Swiss-Prot proteins (1 in 1 organisms):
- Carapichea ipecacuanha (Ipecac) (Callicocca ipecacuanha): GLU1 (B6ZKM3)
